EME2 (Homo sapiens): relations recorded in Comparative Toxicogenomics Database
Pathway Commons computed the links between genes from records about chemicals. Many just mean that two genes share a chemical or a treatment in the cited papers.

EME2 has its expression controlled by NOG [PMID 27188386].
EME2 is affected by 17beta-estradiol [PMID 31614463]; N(alpha)-methyl-L-tryptophan [PMID 31054353]; Resveratrol [PMID 23557933]; Vincristine [PMID 23649840]; atrazine [PMID 22378314]; bisphenol A [PMID 31601247]; butanal [PMID 26079696]; cisplatin [PMID 27392435]; dicrotophos [PMID 28302478]; dorsomorphin [PMID 27188386]; fulvestrant [PMID 31601247]; lead(0) [PMID 19921347]; paracetamol [PMID 22230336, 33387578]; phenylmercury acetate [PMID 26272509, 27188386]; polychlorobiphenyl [PMID 21334430]; silicon dioxide [PMID 25895662]; valproic acid [PMID 29154799].